Text mining of the figure suggests these Homo sapiens genes: GRB2, SMAD4, SMAD3, EMP1, HRH1, EMP3, PI3, ITGA5, FCGR2C, TAGLN, MVP, LIF, PLAUR, EHD2, TPP1, ICAM1, PLAU, NRP1, SLC67A1, CEBPA, MYL9, TNC, EFNB2, PLA2G5, COL4A2, NRP2, ECE1, IL32, PDPN, RUNX1, ACTN1, SGSH, BCL3, PELO, OSBPL3, HOMER3, PML, MMP14, STAT3, THBD, PDLIM4, CA12, CD151, ITGA7, ITGA3, OSMR, STEAP3, FLNA, ZYX, IFITM2

Caption: (a) Canonical non-Smad pathway tumor growth factor (TGF)-β signaling. (b) Transcriptional regulatory module controlling the mesenchymal signature of high-grade glioma, computationally inferred and validated by biochemical and functional assays.
Paper: Reverse-engineering human regulatory networks. Celine Lefebvre, et al. Wiley Interdiscip Rev Syst Biol Med. ;4(4):311-325. PMC4128340, FIGURE 3
Pathway figure: Canonical non-Smad pathway tumor growth factor (TGF)B signaling
